2-amino-4-phosphonobutyric acid
Mus musculus, Comparative Toxicogenomics Database, MeSH C012729

2-amino-4-phosphonobutyric acid results in increased expression of protein:
- Dlx2, Nes (PMID 16806298)

2-amino-4-phosphonobutyric acid results in increased expression of mRNA:
- H19, T (PMID 16806298)

2-amino-4-phosphonobutyric acid results in decreased expression of mRNA:
- Fgf5 (PMID 16806298)

Interactions in context:
- Glycine Agents inhibits the reaction [2-amino-4-phosphonobutyric acid results in increased expression of DLX2 protein] (PMID 16806298)
- Glycine Agents inhibits the reaction [2-amino-4-phosphonobutyric acid results in increased expression of NES protein] (PMID 16806298)
